Reaction: L-threonine (MNXM142) [side 1] + Na(+) (MNXM27) [side 2] + L-serine (MNXM737787) [side 2] = L-threonine (MNXM142) [side 2] + Na(+) (MNXM27) [side 1] + L-serine (MNXM737787) [side 1]
Mass and charge balanced. Transport between compartments.
Compounds:
- L-threonine (MNXM142; chebi:57926), C4H9NO3, charge 0, SMILES C[C@@H](O)[C@H]([NH3+])C(=O)[O-]
- Na(+) (MNXM27; chebi:29101), Na, charge 1, SMILES [Na+]
- L-serine (MNXM737787; chebi:33384), C3H7NO3, charge 0, SMILES [NH3+][C@@H](CO)C(=O)[O-]

The same reaction in each source database:
- BiGG: Sodium [cytosol] + L-Serine [cytosol] + L-Threonine [extracellular] = L-Threonine [cytosol] + Sodium [extracellular] + L-Serine [extracellular]
- VMH: Sodium [extracellular] + L-serine [extracellular] + L-threonine [cytosol] => Sodium [cytosol] + L-serine [cytosol] + L-threonine [extracellular]

Names: L-serine/L-threonine Na-dependent exchange (Ser-L in)

Source identifiers: BiGG SERTHRNaEx, VMH SERTHRNaEx
MetaNetX MNXR104349
